# TreR regulon

Organism: Bacillus cereus ATCC 14579
Source: RegPrecise 3
Regulator type: Transcription factor
Regulation mode: repressor
Size: 2 genes in 1 operons
Method: comparative genomics reconstruction; positions are relative to the first gene's start codon

Regulated operons:
- treP-treA. Sites: AAACTCGTATATACGAGTGT at -91 (score 5.7); TAACTTATATATACGAGTTA at -67 (score 6.5). Genes: treP (BC0631): PTS system, trehalose-specific IIB component (EC 2.7.1.69) / PTS system, trehalose-specific IIC component (EC 2.7.1.69); treA (BC0632): Trehalose-6-phosphate hydrolase (EC 3.2.1.93).

Biological process: Trehalose utilization
Effector: Trehalose-6-phosphate
Regulator family: GntR/Others
Regulator locus tag: BC0630
Regulog: TreR - Bacillales
